3-Deoxy-D-manno-octulosonate8-phosphate (cpd02730) in ModelSEED biochemistry

formula C8H12O11P, charge -3, mass 316.0; SMILES O=C([O-])[C@@]1(O)C[C@@H](O)[C@@H](O)[C@@H]([C@H](O)COP(=O)([O-])[O-])O1; InChIKey IZZNRKJLBIYBJN-HXUQBWEZSA-K

Synonyms: 2-Dehydro-3-deoxy-D-octonate 8-phosphate; 2-dehydro-3-deoxy-D-octonate 8-P; 2-dehydro-3-deoxy-D-octonate 8-phosphate; 3-Deoxy-D-manno-octulosonate 8-phosphate; 3-deoxy-8-O-phosphonato-alpha-D-manno-oct-2-ulopyranosonate; 3-deoxy-D-manno-octulosonate 8-P; 3-deoxy-D-manno-octulosonate 8-phosphate; 3-deoxy-alpha-D-manno-2-octulosonate-8-phosphate

KEGG C04478; MetaCyc KDO-8P; ChEBI 85985; BiGG kdo8p

Formed in:
- H2O + Phosphoenolpyruvate + D-Arabinose5-phosphate => Phosphate + 3-Deoxy-D-manno-octulosonate8-phosphate (rxn02331, EC 2.5.1.55, 4.1.2.16)
- H2O + Phosphoenolpyruvate + D-arabinofuranose 5-phosphate => Phosphate + 3-Deoxy-D-manno-octulosonate8-phosphate (rxn43138, EC 2.5.1.55)
Consumed in:
- H2O + 3-Deoxy-D-manno-octulosonate8-phosphate <=> Phosphate + KDO (rxn02404, EC 3.1.3.45)